A KEGG ortholog group

## Functional classification
KEGG Orthology (KO) > Not Included in Pathway or Brite > Unclassified: metabolism > Enzymes with EC numbers
Enzymes > 1. Oxidoreductases > 1.14  Acting on paired donors, with incorporation or reduction of molecular oxygen > 1.14.13  With NADH or NADPH as one donor, and incorporation of one atom of oxygen into the other donor > 1.14.13.247  this ortholog

The ortholog described above: stachydrine N-demethylase
KEGG ortholog K24003
Symbol: stc2, hpbB
EC: 1.14.13.247

## Cross-references
COG: COG4638

## References
Daughtry KD et al. Quaternary ammonium oxidative demethylation: X-ray crystallographic, resonance Raman, and UV-visible spectroscopic analysis of a Rieske-type demethylase. J Am Chem Soc 134:2823-34 (2012) doi:10.1021/ja2111898
Kumar R et al. Prediction and biochemical demonstration of a catabolic pathway for the osmoprotectant proline betaine. MBio 5:e00933-13 (2014) doi:10.1128/mBio.00933-13
